Caption: Heme metabolism and HO-1 enzyme activity. HO-1 catalyze the rate-limiting step in heme metabolism. Heme is cleaved by HO-1 to yield equimolar quantities of iron, CO, and biliverdin. The regulatory actions of CO can be, at least in part mediated, by the activation of MAPK pathway. Biliverdin is converted to bilirubin by biliverdin reductase, this latter being also endowed with Ser/Thr/Tyr kinase activity through which regulates cell growth and metabolism. At low physiological concentrations, bilirubin behaves as a powerful antioxidant
Paper: Heat shock proteins and hormesis in the diagnosis and treatment of neurodegenerative diseases. Sandro Dattilo, et al. Immun Ageing. 2015;12:20. PMC4634585, F2
Pathway figure: Heme metabolism and HO-1 enzyme activity
